ModelSEED biochemistry: EC 3.4.24

44 reactions.

flavastacin (rxn18158): H2O + General-Protein-Substrates <=> 2 Peptides. EC 3.4.24.-, 3.4.24.76; MetaCyc 3.4.24.76-RXN, 3.4.24.77-RXN, RXN0-3221; not balanced as written (MI:C:-4/H:-7/N:-2/O:-4/R:-2|CI:-1)
RXN0-3221.p (rxn26042): H2O + General-Protein-Substrates <=> 2 Peptides. EC 3.4.24.-, 3.4.24.76; MetaCyc 3.4.24.76-RXN, 3.4.24.77-RXN, RXN0-3221; also called flavastacin; not balanced as written (MI:C:-4/H:-7/N:-2/O:-4/R:-2|CI:-1); obsolete duplicate of rxn18158
Achromobacter iophagus collagenase (rxn18146): Collagens <=> Peptides. EC 3.4.24.3; MetaCyc 3.4.24.3-RXN; also called Clostridium histolyticum collagenase; Clostridium histolyticum proteinase A; MMP-1; MMP-8; not balanced as written (MI:C:-4/H:-5/N:-2/O:-3/R:-3|CI:-1)
unnamed reaction (rxn40944): H2O + Collagens <=> H+ + 2 Peptides-holder. EC 3.4.24.3, 3.4.24.7; MetaCyc 3.4.24.3-RXN, 3.4.24.7-RXN
vertebrate collagenase (rxn18155): Collagens <=> 2 Peptides. EC 3.4.24.7; MetaCyc 3.4.24.7-RXN; also called interstitial collagenase; matrix metalloproteinase 1; not balanced as written (MI:C:-4/H:-5/N:-2/O:-3/R:-2|CI:-1)
IgA1 proteinase (rxn18143): immunoglobulin-IgA1- <=> fragments-of-immunoglobulin-IgA1-. EC 3.4.24.13; MetaCyc 3.4.24.13-RXN; also called IgA protease; IgA-specific metalloendopeptidase; IgA1 protease; IgA1-specific proteinase; not balanced as written (CPDFORMERROR)
unnamed reaction (rxn40592): H2O + immunoglobulin-IgA1- <=> (nothing). EC 3.4.24.13; MetaCyc 3.4.24.13-RXN; not balanced as written (CPDFORMERROR)
aminoterminal procollagen peptidase (rxn18144): Procollagens <=> Peptides + cleaved-procollagen. EC 3.4.24.14; MetaCyc 3.4.24.14-RXN; also called aminoprocollagen peptidase; procollagen N-endopeptidase; procollagen N-terminal peptidase; procollagen N-terminal proteinase; not balanced as written (CPDFORMERROR)
unnamed reaction (rxn46048): H2O + Procollagens <=> cleaved-procollagen + N-terminal-domain-of-procollagen. EC 3.4.24.14; MetaCyc 3.4.24.14-RXN; not balanced as written (CPDFORMERROR)
procollagen peptidase (rxn18145): H2O + Procollagens <=> C-terminal-propeptides-of-procollagen + Peptides. EC 3.4.24.19; MetaCyc 3.4.24.19-RXN; also called carboxyprocollagen peptidase; procollagen C-endopeptidase; procollagen C-proteinase; procollagen C-terminal peptidase; not balanced as written (CPDFORMERROR)
unnamed reaction (rxn46581): H2O + Procollagens <=> C-terminal-propeptides-of-procollagen + Procollagen-no-C-terminus. EC 3.4.24.19; MetaCyc 3.4.24.19-RXN; not balanced as written (CPDFORMERROR)
achromopeptidase component (rxn23214): H2O + Insulin-B-chains <=> Peptides. EC 3.4.24.32; MetaCyc RXN-12866; also called Myxobacter beta-lytic proteinase; Myxobacter495 beta-lytic proteinase; Myxobacterium sorangium beta-lytic proteinase; beta-lytic metalloendopeptidase; not balanced as written (MI:C:-4/H:-7/N:-2/O:-4/R:-3|CI:-1)
unnamed reaction (rxn47133): H2O + Peptidoglycans <=> ditrans,octacis-undecaprenyldiphospho-N-acetyl-(N-acetylglucosaminyl)muramate + CPD-17583. EC 3.4.24.32; MetaCyc 3.4.24.32-RXN; not balanced as written (MI:C:16/H:28/N:-8/O:-13/P:2/R:-3|CI:-1)
PTR (rxn18148): H2O + General-Protein-Substrates <=> Peptides. EC 3.4.24.55; MetaCyc 3.4.24.55-RXN; also called Escherichia coli metalloproteinase Pi; Escherichia coli protease III; pitrilysin; protease Pi; not balanced as written (MI:C:-4/H:-7/N:-2/O:-4/R:-3|CI:-1)
insulinase (rxn18149): POLYPEPTIDE <=> Peptides. EC 3.4.24.56; MetaCyc 3.4.24.56-RXN; also called IDE; insulin protease; insulin proteinase; insulin-degrading enzyme; not balanced as written (CPDFORMERROR)
sialoglycoprotease (rxn18150): H2O + O-Sialoglycoproteins <=> Peptides. EC 3.4.24.57; MetaCyc 3.4.24.57-RXN; also called O-sialoglycoprotein endopeptidase; glycophorin A proteinase; glycoprotease; glycoproteinase; not balanced as written (MI:C:-4/H:-7/N:-2/O:-4/R:-3|CI:-1)
unnamed reaction (rxn41093): H2O + O-Sialoglycoproteins <=> H+ + 2 Peptides-holder. EC 3.4.24.57; MetaCyc 3.4.24.57-RXN
blood-coagulation factor X activating enzyme (rxn21127): Protein-C <=> Activated-Protein-C. EC 3.4.24.58; MetaCyc RXN-10792; also called RVV-V; Russell's viper blood coagulation factor X activator; Russell's viper venom factor X activator, RVV-X; Vipera russelli proteinase; not balanced as written (CPDFORMERROR)
mitochondrial intermediate precursor-processing proteinase (rxn18151): mitochondrial-intermediate-protein <=> Octapeptides + mature-protein. EC 3.4.24.59; MetaCyc 3.4.24.59-RXN; also called MIP; intermediate peptidase; intermediate precursor-processing proteinase; not balanced as written (CPDFORMERROR)
unnamed reaction (rxn43060): H2O + MPP-processed-mitochonrial-proteins <=> Octapeptides + Processed-Mitochondrial-Proteins. EC 3.4.24.59; MetaCyc 3.4.24.59-RXN; not balanced as written (CPDFORMERROR)
meprin B (rxn18134): General-Protein-Substrates <=> Peptides. EC 3.4.24.63; MetaCyc 3.4.23.30-RXN, 3.4.24.38-RXN, 3.4.24.43-RXN, 3.4.24.44-RXN, 3.4.24.45-RXN, 3.4.24.46-RXN; also called meprin-b; not balanced as written (MI:C:-4/H:-5/N:-2/O:-3/R:-3|CI:-1)
processing enhancing peptidase (for one of two subunits) (rxn18152): Mitochondrial-Preproteins <=> Peptides + Processed-Mitochondrial-Proteins. EC 3.4.24.64; MetaCyc 3.4.24.64-RXN; also called MPP; matrix peptidase; matrix processing peptidase; matrix processing proteinase; not balanced as written (CPDFORMERROR)
processing enhancing peptidase (for one of two subunits) (rxn18153): Mitochondrial-Preproteins <=> Peptides + Processed-Mitochondrial-Proteins. EC 3.4.24.64; MetaCyc 3.4.24.64-RXN; also called MPP; matrix peptidase; matrix processing peptidase; matrix processing proteinase; not balanced as written (CPDFORMERROR); obsolete duplicate of rxn18152
unnamed reaction (rxn41382): H2O + Mitochondrial-Preproteins <=> Peptides-holder + MPP-processed-mitochonrial-proteins. EC 3.4.24.64; MetaCyc 3.4.24.64-RXN; not balanced as written (CPDFORMERROR)
tentoxilysin (rxn18154): H2O + synaptobrevin <=> Peptide-Group. EC 3.4.24.68; MetaCyc 3.4.24.68-RXN; also called tetanus neurotoxin; not balanced as written (CPDFORMERROR)
oligopeptidase A (rxn18109): OLIGOPEPTIDES <=> 2 Peptides. EC 3.4.24.70; MetaCyc 3.4.21.83-RXN, 3.4.24.16-RXN, 3.4.24.70-RXN; also called 68000-M signalpeptide hydrolase; not balanced as written (CPDFORMERROR)
endothelin-converting enzyme 1 (rxn18156): big-endothelin <=> Peptides + endothelin-1. EC 3.4.24.71; MetaCyc 3.4.24.71-RXN; also called ECE-1; endothelin-converting enzyme; not balanced as written (CPDFORMERROR)
unnamed reaction (rxn45075): H2O + big-endothelin <=> endothelin-1 + Peptides-holder. EC 3.4.24.71; MetaCyc 3.4.24.71-RXN; not balanced as written (CPDFORMERROR)
glycyl-glycine endopeptidase (rxn18157): a peptidoglycan with pentaglycine bridge <=> a fragment of peptidoglycan with cleaved pentaglycine bridge. EC 3.4.24.75; MetaCyc 3.4.24.75-RXN; also called lysostaphin; not balanced as written (CPDFORMERROR)
unnamed reaction (rxn42618): H2O + Peptidoglycan-With-Pentaglycine-Bridges <=> Peptidoglycan-With-Cle-Pentagly-Bridges. EC 3.4.24.75; MetaCyc 3.4.24.75-RXN; not balanced as written (CPDFORMERROR)
pappalysin-1 (rxn22053): IGFBP4 <=> 2 Peptides. EC 3.4.24.79; MetaCyc RXN-11688; also called insulin-like growth factor binding protein-4 protease; pregnancy-associated plasma protein-A; not balanced as written (CPDFORMERROR)
pappalysin-1 (rxn22054): IGFBP5 <=> 2 Peptides. EC 3.4.24.79; MetaCyc RXN-11692; also called insulin-like growth factor binding protein-4 protease; pregnancy-associated plasma protein-A; not balanced as written (CPDFORMERROR)
unnamed reaction (rxn46848): H2O + IGFBP5 <=> 2 Peptides-holder. EC 3.4.24.79; MetaCyc RXN-11692; not balanced as written (CPDFORMERROR)
matrix metalloproteinase 14 (rxn22059): Collagenases <=> Peptides + Procollagenases. EC 3.4.24.80; MetaCyc RXN-11700; also called type matrix metalloproteinase-1; not balanced as written (CPDFORMERROR)
unnamed reaction (rxn41742): H2O + Collagenases <=> Procollagenases + Peptides-holder. EC 3.4.24.80; MetaCyc RXN-11700; not balanced as written (CPDFORMERROR)
aggrecanase-1 (rxn22060): Aggrecan <=> Aggrecan-Cleavage-products. EC 3.4.24.82; MetaCyc RXN-11702; also called ADAMTS-4 endopeptidase; not balanced as written (CPDFORMERROR)
unnamed reaction (rxn46281): H2O + Aggrecan <=> Aggrecan-Cleavage-products. EC 3.4.24.82; MetaCyc RXN-11702; not balanced as written (CPDFORMERROR)
Ste24 endopeptidase (rxn22058): Protein-S-farnesyl-L-cysteines <=> PROTEIN-C-TERMINAL-S-ETC-CYSTEINE + Peptides. EC 3.4.24.84; MetaCyc RXN-11698; not balanced as written (MI:C:2/H:2/N:1/O:2/R:1|CI:-1)
unnamed reaction (rxn45633): H2O + Farnesylated-CAAX-proteins <=> PROTEIN-C-TERMINAL-S-ETC-CYSTEINE + TRIPEPTIDES. EC 3.4.24.84; MetaCyc RXN-11698
tumor necrosis factor alpha-converting enzyme (rxn18159): TNF-alpha <=> active-TNF. EC 3.4.24.86; MetaCyc 3.4.24.86-RXN; also called ADAM 17 endopeptidase; TACE; not balanced as written (CPDFORMERROR)
unnamed reaction (rxn43024): H2O + TNF-alpha <=> active-TNF + Peptides-holder. EC 3.4.24.86; MetaCyc 3.4.24.86-RXN; not balanced as written (CPDFORMERROR)
vWF-cleaving protease (rxn21427): Von-Willebrand-Factor <=> Degraded-Von-Willebrand-Factor. EC 3.4.24.87; MetaCyc RXN-11137; also called ADAMTS VWF cleaving metalloprotease; ADAMTS-13; ADAMTS13; ADAMTS13 endopeptidase; not balanced as written (CPDFORMERROR)
unnamed reaction (rxn47235): H2O + Von-Willebrand-Factor <=> (nothing). EC 3.4.24.87; MetaCyc RXN-11137; not balanced as written (CPDFORMERROR)
unnamed reaction (rxn41835): H2O + Protein-with-Pro-Pro-bond <=> Protein-With-C-Terminal-Pro + Protein-With-N-Terminal-Pro. EC 3.4.24.89; MetaCyc RXN-16705